Complex: Neuronal nicotinic acetylcholine receptor complex, alpha3-alpha5-beta2
Organism: Homo sapiens
Complex Portal accession: CPX-187
Also called: neuronal nicotinic acetylcholine-gated receptor-channel complex; neuronal nicotinic acetylcholine-gated ion channel complex; neuronal nicotinic acetylcholine-gated cation channel complex; neuronal nicotinic cholinergic receptor complex; neuronal acetylcholine receptor; alpha3-alpha5-beta2; neuronal nicotinic acetylcholine-gated receptor complex; ionotropic acetylcholine receptor complex
Assembly: Heteropentamer

A ligand-gated ion channel receptor complex that is sensitive to endogenous achetylcholine and exogenous nicotinic agents. Ligand binding causes a conformational change of the receptor resulting in the formation of a pore that is permeable to Na+ and/or Ca2+ (inward) and K+ (outward) thereby depolarising the neuron. Mediates fast, short-lived, predominantly post-synaptic (PMID:8461135) synaptic transmission of neurotransmitters. alpha5 subunit increases burst duration and rate of desensitization compared to alpha3-beta2 variant. Upregulated by pro-inflammatory cytokines, like TNF-alpha.

Properties: Pentamer with probable stoichiometry of 2x alpha3-2x beta2-1x alpha5. The alpha subunit always supplies the ‘plus’-side of the ligand binding interface and determines ligand affinity whilst any subunit can supply the ‘minus’-binding side which determines ligand selectivity. At least two ligand binding sides are present. The alpha5 subunit can only occupy the 5th position and does not contribute to the ligand binding interfaces. Each subunit has four transmembrane domains and the transmembrane domains 2 line the channel influencing channel conductance and ion selectivity. Signal sequences guide cotranslational assembly in the ER membrane. Palmitoylation of cysteine residues during assembly influence cell-specific expression on the plasma membrane. N-linked, NH2-terminal glycosylation is required for insertion into the plasma membrane. Phosphorylation of the cytoplasmic loop regulates assembly, expression and function. MW ~290 kD for pentamer.

Gene Ontology: acetylcholine binding (GO:0042166); acetylcholine-gated cation channel activity (GO:0022848); membrane depolarization (GO:0051899); nicotinic acetylcholine-gated receptor-channel complex (GO:0005892)

Components:
- CHRNB2 processed chain (Neuronal acetylcholine receptor subunit beta-2, UniProt P17787-PRO_0000000379)
- CHRNA5 processed chain (Neuronal acetylcholine receptor subunit alpha-5, UniProt P30532-PRO_0000000356)
- CHRNA3 processed chain (Neuronal acetylcholine receptor subunit alpha-3, UniProt P32297-PRO_0000000346)

Ligands: acetylcholine (CHEBI:15355); nicotine (CHEBI:18723)
Disease: Epilepsy [EFO:0000474]; Susceptibility to nicotine dependence [EFO:0003768]: Long term nicotine use can lead to neural adaptation either through post-translational upregulation of receptors at the plasma membrane, especially the high-affinity alpha4-beta2 type, or desensitisation or permanent inactivation affecting endogenous acetylcholine activation and pre-synaptic dopamine release.; Susceptibility to develop lung cancer [EFO:0001071]
Rhea reactions: RHEA:29463, RHEA:29671, RHEA:34963
ChEMBL targets: CHEMBL3137272
Evidence: physical interaction evidence used in manual assertion (ECO:0000353); intact:EBI-10705268
References: PMID 19126755, PMID 10353988, PMID 19481063, PMID 8663494, PMID 11044728, PMID 25460185